4-O-Methylxanthohumol
KEGG compound C22048
Also called: (2E)-1-[2,4-Dihydroxy-6-methoxy-3-(3-methylbut-2-en-1-yl)phenyl]-3-(4-methoxyphenyl)prop-2-en-1-one

Properties
- Formula: C22H24O5
- Exact mass: 368.1624
- Mol weight: 368.42

Reactions
- S-Adenosyl-L-methionine + Xanthohumol <=> S-Adenosyl-L-homocysteine + 4-O-Methylxanthohumol (R12264, EC 2.1.1.339)

Pathways
- Flavonoid biosynthesis (map00941)

Classification
- Lipids > PK  Polyketides > PK12 Flavonoids > PK1212 Chalcones and dihydrochalcones

Cross-references
- PubChem: 384585108
